HIV Infections
Organism: Homo sapiens
Source: DisGeNet, disease

Members (102):
ADRB2, ALB, ALYREF, APOA1, ARAP3, ARHGAP4, ARHGDIA, ARHGDIB, BAG3, BAX, BIRC2, BIRC3, CCL11, CCL2, CCL3, CCL3L1, CCR3, CCT3, CCT5, CCT7, CD209, CD28, CDC42, CDKN1A, CLIC1, COPS6, CX3CR1, CXCL12, CXCR1, DNAJC7, EIF3B, EIF4A1, EIF4EBP1, EIF6, EMG1, FCER2, GADD45A, GRPEL1, GTF3A, HDGF, HLA-B, HLA-C, HP, HSP90AA1, HSP90AB1, HSPA9, HSPB1, HSPD1, HSPH1, IFNG
IL10, IL2, IL2RA, IL4R, ILF2, IPO7, KIR3DL1, KPNB1, LYN, MAZ, MBL2, MDM2, NUP88, NUTF2, ODC1, PPIB, PRPF8, PSMA4, PSMA5, PSMA6, PSMB10, PSMB4, PSMC3, PSMC5, PSMD13, PSMD3, PSMD6, PSMD8, PSME1, PSME2, PSME3, PSME4, PTCH1, RAB11B, RAB32, RAN, RANBP1, SERPINA1, SF3A3, SFPQ, SIGMAR1, SIRT1, SLC11A1, SNRPD3, SRF, SRSF1, SRSF9, TAF9, TLR3, TRIM5
U2AF1, YY1